Target: FAM13A
Organism: Homo sapiens
Identifier: O94988
Protein name: Protein FAM13A

Regulation collected from pathway and interaction resources:
- AR (Androgen receptor) induces transcription of FAM13A [DoRothEA-A, DoRothEA-reviews, HTRIdb, ReMap, DoRothEA confidence A; PMID 20610535]
- E2F4 (Transcription factor E2F4) regulates transcription of FAM13A [HTRIdb; PMID 17531812]
- FOXP3 (Forkhead box protein P3) regulates transcription of FAM13A [HTRIdb; PMID 20554955]
- ZNF263 (Zinc finger protein 263) regulates transcription of FAM13A [ENCODE-proximal, HOCOMOCO, JASPAR, PAZAR, DoRothEA confidence C; PMID 19887448]

Intercellular roles and location: intracellular